Ligand: (-)-noradrenaline
Type: metabolite, approved drug

Targets:
1. α1A-adrenoceptor [ADRA1A] (agonist, full agonist; pEC50 7.7-8.6; human; PMID 20978120, 28444738, 34355529)
2. α1A-adrenoceptor [ADRA1A] (agonist, full agonist; pKi 4.8-6.4; human; PMID 7651358, 10433504, 7815325, 20978120, 8564227, 28444738, 34355529)
3. α1B-adrenoceptor [ADRA1B] (agonist, full agonist; pEC50 9.2; human; PMID 34355529)
4. α1B-adrenoceptor [ADRA1B] (agonist, full agonist; pKi 3.8-6.2; human; PMID 7651358, 34355529)
5. α1D-adrenoceptor [ADRA1D] (agonist, full agonist; pEC50 7.8; human; PMID 34355529)
6. α1D-adrenoceptor [ADRA1D] (agonist, full agonist; pKi 5.5-7.4; human; PMID 7651358, 8564227, 34355529)
7. α1D-adrenoceptor [Adra1d] (agonist, full agonist; pKi 6.3; rat; PMID 7969082)
8. α2A-adrenoceptor [ADRA2A] (agonist, full agonist; pKi 3.6-7.4; human; PMID 9824686, 9605427, 36101495)
9. α2A-adrenoceptor [ADRA2A] (agonist, full agonist; pIC50 6.6; human; PMID 36101495)
10. α2B-adrenoceptor [ADRA2B] (agonist, full agonist; pIC50 7.8; human; PMID 36101495)
11. α2B-adrenoceptor [ADRA2B] (agonist, full agonist; pKi 3.5-6.0; human; PMID 9824686, 9605427, 36101495)
12. α2C-adrenoceptor [ADRA2C] (agonist, full agonist; pKi 4.5-6.8; human; PMID 9824686, 9605427, 36101495, 25080296)
13. α2C-adrenoceptor [ADRA2C] (agonist, full agonist; pIC50 6.5-8.6; human; PMID 36101495, 25080296)
14. β1-adrenoceptor (agonist; pEC50 7.7; turkey; PMID 21152092)
15. β1-adrenoceptor [ADRB1] (agonist; pKi 4.6-6.0; human; PMID 2849109, 9131260, 14730417, 20590599, 24250787)
16. β1-adrenoceptor [ADRB1] (agonist; pEC50 7.1-7.9; human; PMID 20590599, 15716385, 24250787)
17. β2-adrenoceptor [ADRB2] (agonist; pEC50 5.4-6.4; human; PMID 20590599, 35732075)
18. β2-adrenoceptor [ADRB2] (agonist; pKi 4.6-5.4; human; PMID 2849109, 10531390, 9131260, 14730417, 20590599)
19. β3-adrenoceptor [Adrb3] (agonist; pKi 4.2; rat; PMID 14744619)
20. β3-adrenoceptor [Adrb3] (agonist; pEC50 7.9; mouse; PMID 7921620)
21. β3-adrenoceptor [ADRB3] (agonist; pEC50 7.2-8.2; human; PMID 7921620, 20590599, 16129733)
22. β3-adrenoceptor [ADRB3] (agonist; pKi 4.4-6.3; human; PMID 9131260, 7921620, 14730417, 14744619, 20590599, 24183974)
23. β3-adrenoceptor [Adrb3] (agonist, full agonist; pKi 3.8-5.7; mouse; PMID 9131260, 7921620, 14744619)